PIP5K1C (phosphatidylinositol-4-phosphate 5-kinase, type I, gamma)
Signalling relations curated in SPIKE. Organism: Homo sapiens.

Interacts with: BTK [PMID 15046600]; LRP2 (IP) [PMID 16713569]